Emerging roles for the lysosome in lipid metabolism
Emerging roles for the lysosome in lipid metabolism. Ashley M. Thelen, et al. Trends Cell Biol. ;27(11):833-850. PMC5653458, F1

Low-density lipoprotein receptors (LDLR) on the plasma membrane bind LDL particles and are delivered into early endosomes (EE) via clathrin-mediated endocytosis (1). As EE acidify and mature into late endosomes (LE), LDL dissociates from the LDLR and the LDLR is sorted into the endocytic recycling compartment (ERC) and returned to the plasma membrane. LDL continues along the endocytic pathway and ultimately reaches the lysosome (2), where the LDL is broken down (3). Lysosomal acid lipase (LipA) hydrolyzes cholesteryl esters to release free cholesterol. Cholesterol is shuttled through the lysosomal lumen by NPC2, and subsequently transferred to the luminal N-terminal domain of the polytopic transmembrane protein NPC1 (4). The mechanisms of cholesterol export from the lysosome are still unknown, although they are likely to occur through several parallel routes that may involve the formation of membrane contact sites (shown by bidirectional dashed lines) between the lysosome and acceptor membranes (5). Endogenous cholesterol synthesis at the endoplasmic reticulum (ER) requires multiple biosynthetic enzymes including the rate-limiting enzyme HMG-CoA reductase. Under conditions of cholesterol abundance, ER cholesterol can be esterified by Acetyl-CoA Acetyltransferase 1 (ACAT1) and stored in lipid droplets (6).

Text mining of the figure suggests these Homo sapiens genes: LDLR, ACAT1, NPC1, LIPA, NPC2
Text mining of the figure suggests these Mus musculus genes: Ldlr, Acat1, Npc1, Lipa, Npc2
